MNXR123286: reaction in the MetaNetX namespace

Reaction: D-glucose (MNXM1364061) [side 1] = D-glucono-1,5-lactone (MNXM1369177) [side 1] + 2 e(-) (MNXM861) [side 2]
Not balanced or not checked. Transport between compartments.
Compounds:
- D-glucose (MNXM1364061; chebi:4167), C6H12O6, charge 0, SMILES OC[C@H]1OC(O)[C@H](O)[C@@H](O)[C@@H]1O
- D-glucono-1,5-lactone (MNXM1369177; chebi:16217), C6H10O6, charge 0, SMILES O=C1O[C@H](CO)[C@@H](O)[C@H](O)[C@H]1O
- e(-) (MNXM861; chebi:10545)

The same reaction in each source database:
- MetaCyc RXN0-6372: D-glucono-1,5-lactone [outside] + 2 E- [inside] + 2 H+ [outside] => D-glucopyranose [outside]
